Organism: Escherichia coli K-12 MG1655
Source: EcoCyc 27.1

Reaction steps:
1. L-threonine => (2Z)-2-aminobut-2-enoate + H2O
   part of the overall reaction L-threonine => 2-oxobutanoate + ammonium
   enzyme: threonine deaminase, encoded by ilvA (b3772); cofactors: pyridoxal 5'-phosphate; activated by L-valine; inhibited by D-cysteine, L-cysteine, isoleucine tetrazole, L-leucine, L-isoleucine; Km L-threonine 8000 µM; evidence: experimental, PMID 4573981, 11527960. Note: Inhibition by cysteine is partially competitive with respect to threonine [PMID 7007336].
   enzyme: threonine dehydratase, encoded by tdcB (b3117); cofactors: pyridoxal 5'-phosphate; activated by AMP (allosteric); inhibited by glyoxylate, D-threonine (competitive), a 2-oxo acid, pyruvate, 2-oxobutanoate (competitive), D-serine (competitive); Km L-threonine 70000 µM, L-threonine 11000 µM; evidence: experimental, PMID 4889010, 378926, 6751404. Note: In the absence of the activator AMP, the reported Km for L-threonine rises to 90 mM [PMID 4889010]. Similarly, in another study a Km of 4.55 mM has been reported for L-threonine in the presence of AMP, and a Km of 102 mM in the absence of AMP [PMID 4865701].  Using partially purified protein, a Km for L-threonine of 4.2 mM has been reported [PMID 14285512].  The optimal pH for this enzymatic reaction is not a range, but rather a bimodal distribution, with optimal activity peaks at pH 8 and pH 9.5 [PMID 14285512].  This reaction is irreversible in the presence of the activator AMP. AMP also prevents inhibition by α-ketobutyrate [PMID 4346334].
2. (2Z)-2-aminobut-2-enoate => 2-iminobutanoate (spontaneous)
   part of the overall reaction O-succinyl-L-homoserine + H2O => H+ + 2-oxobutanoate + succinate + ammonium
   enzyme: O-succinylhomoserine lyase, encoded by metB (b3939); Km O-succinyl-L-homoserine 330 µM; evidence: experimental, PMID 2405903, 14503880. Note: This γ-elimination (deamination) reaction occurs in the absence of L-cysteine. O-succinyl-L-homoserine is hydrolyzed to succinate, ammonia and 2-oxobutanoate (α-ketobutyrate) [PMID 2405903, 14503880].
3. 2-iminobutanoate + H2O => 2-oxobutanoate + ammonium (EC 3.5.99.10; spontaneous)
   enzyme: 2-iminobutanoate/2-iminopropanoate deaminase, encoded by ridA (b4243); evidence: experimental, PMID 23696645
   follows step 1
4. 2-oxobutanoate + coenzyme A <=> propanoyl-CoA + formate (EC 2.3.1.54)
   enzyme: 2-oxobutanoate formate-lyase, encoded by pflB (b0903) + grcA (b2579); evidence: experimental, PMID 11444864
   enzyme: 2-oxobutanoate formate-lyase, encoded by tdcE (b3114); evidence: experimental, PMID 9484901, 9657990. Note: TdcE is shows approximately equal activity with both 2-oxobutanoate and pyruvate as substrates [PMID 9484901].
   enzyme: 2-ketobutyrate formate-lyase, encoded by pflB (b0903); evidence: experimental, PMID 9484901. Note: Utilization of 2-oxobutanoate (2-ketobutyrate) as a substrate was demonstrated in cell-free extracts using a coupled assay employing NAD+-dependent formate dehydrogenase from Xylaria digitata to determine the levels formate produced. The activity was dependent upon pyruvate formate-lyase activating enzyme and was extremely oxygen-sensitive [PMID 9484901].
5. propanoyl-CoA + phosphate => propanoyl phosphate + coenzyme A (EC 2.3.1.222)
   enzyme: phosphate propionyltransferase, encoded by pta (b2297); evidence: experimental, PMID 9484901
6. ADP + propanoyl phosphate <=> ATP + propanoate (EC 2.7.2.7, 2.7.2.1, 2.7.2.15, 2.7.2.14)
   enzyme: propionate kinase, encoded by ackA (b2296); evidence: experimental, PMID 9484901. Note: Purification of the enzyme was first described from E. coli strain 4157. The reaction rate with propionate was approximately 10% of that with acetate [PMID 13221579].
   enzyme: propionate kinase, encoded by tdcD (b3115); evidence: experimental, PMID 9484901. Note: Recombinantly overexpressed TdcD was shown to have both propionate kinase and acetate kinase activity, with propionate kinase activity being marginally higher [PMID 9484901].

Genes (10): ilvA, tdcB, metB, ridA, pflB, grcA, tdcE, pta, ackA, tdcD

This is the pathway L-threonine degradation I

Identifier: PWY-5437
Pathway class: Amino Acid Fermentation (Stickland reactions); Threonine Degradation
Part of: superpathway of L-threonine metabolism
Linked pathways: L-threonine -> L-threonine:H+ symporter
Evidence: experimental
References: PMID 16743051, 4319241, 9484901

Summary:
General Background

Microorganisms and mammals share two of the major, initial routes for threonine degradation. In the first route threonine is catabolized by catabolic threonine dehydratase (EC 4.3.1.19) to ammonia and 2-oxobutanoate. A biosynthetic version of this enzyme also occurs (see threonine deaminase) [PMID 13405870]. In the second route threonine is catabolized by threonine dehydrogenase (EC 1.1.1.103) to form 2-amino-3-oxobutanoate, which is mainly cleaved by 2-amino-3-ketobutyrate CoA ligase, forming glycine and acetyl-CoA. The 2-amino-3-oxobutanoate can also be spontaneously converted to aminoacetone, which may be further metabolized to methylglyoxal (see L-threonine degradation III (to methylglyoxal)). A third route has been demonstrated in several bacteria and fungi. This route is based on the enzyme low-specificity L-threonine aldolase (EC 4.1.2.5), which cleaves threonine directly into glycine and acetaldehyde.

Escherichia. coli has been shown to assimilate nitrogen from some (but not all) amino acids, as well as agmatine, γ-aminobutyrate and the polyamines putrescine and spermidine. These nitrogen sources are used to generate glutamate and glutamine, the major intracellular nitrogen donors. Some nitrogen sources, such as aspartate, can generate glutamate by transamination (see aspartate aminotransferase). Others, such as proline and arginine, produce glutamate as end products (glutamate generating amino acids) (see proline degradation and L-arginine degradation II (AST pathway)). Other nitrogen sources, such as serine, require ammonia production for glutamate synthesis (ammonia generating amino acids) (see L-serine degradation). Ammonia generation is required for glutamine synthesis (see L-glutamine biosynthesis I).

In E. coli a low intracellular level of ammonia results in low intracellular glutamine and induction of the nitrogen-regulated (Ntr) response that involves response regulators DNA-binding transcriptional dual regulator NtrC and protein histidine kinase NtrB. The Ntr response functions in ammonia assimilation, nitrogen scavenging and metabolic coordination.

E. coli has three systems that can transport threonine: SstT DAACS transporter [PMID 12097162], branched chain amino acid / phenylalanine ABC transporter [PMID 4583203], and threonine/serine:H+ symporter TdcC [PMID 2115866]. Although E. coli can use threonine, glycine, or serine as a nitrogen source, efficient serine or threonine utilization requires amino acid supplementation. Leucine supplementation is required for the use of threonine as a nitrogen source in pathways utilizing threonine dehydrogenase (TDH) which is induced by leucine [PMID 334738] (see L-threonine degradation II and L-threonine degradation III (to methylglyoxal)). TDH is is a major route for threonine degradation in E. coli. A minor pathway is shown in L-threonine degradation IV and an anaerobic pathway is shown in L-threonine degradation I.

Reviews: Reitzer, L. (2005) "Catabolism of Amino Acids and Related Compounds" EcoSal 3.4.7 and [PMID 12730324]

About This Pathway

Enteric bacteria such as Escherichia coli K-12 and Salmonella enterica subsp. enterica serovar Typhimurium have been shown to possess two types of threonine dehydratases - a catabolic enzyme, which is induced by threonine (see catabolic threonine dehydratase), and a constitutively-produced biosynthetic enzyme (see threonine deaminase) [PMID 13405870]. Both enzymes convert threonine to 2-oxobutanoate. While the biosynthetic enzyme is involved in isoleucine biosynthesis (see L-isoleucine biosynthesis I (from threonine)), the catabolic enzyme participates in the degradation of threonine to propionate in a pathway that generates ATP and enables the utilization of threonine as a sole source of carbon and energy [PMID 4370904]. This E. coli anaerobic threonine dehydratase pathway is shown here [PMID 9871012, 9484901].

The first reaction in this pathway is catalyzed by catabolic threonine dehydratase which degrades threonine to 2-oxobutanoate (α-ketobutyrate) and ammonia. The 2-oxobutanoate then undergoes lyase cleavage with the addition of coenzyme A to form propanoyl-CoA and formate. Two such lyases were discovered in E. coli K-12 [PMID 9484901]. Both of these enzymes, activated pyruvate-formate lyase encoded by gene pflB and activated 2-oxobutanoate formate-lyase / pyruvate formate-lyase 4 encoded by gene tdcE, are expressed only under anaerobic conditions, and both utilize a glycyl radical as part of their catalytic mechanism [PMID 9767563]. TdcE is equally active with 2-oxobutanoate and pyruvate substrates, whereas PflB prefers pyruvate. Once propanoyl-CoA is formed, it is processed via propionyl-phosphate to propionate in a reaction sequence that produces ATP. Acetate kinase AckA can also utilize propionate as a substrate in the final reaction. The enzymes in this pathway are also able to process L-serine, with pyruvate as the final product [PMID 9871012].

Features of this energy-generating pathway include substrate-level phosphorylation, a requirement for cAMP-CRP, and catabolite repression. The tdcABCDEFG operon genes also encode threonine/serine:H+ symporter TdcC (see above), L-serine deaminase III, and putative enamine/imine deaminase. Regulators of the operon include adjacent DNA-binding transcriptional activator TdcR, DNA-binding transcriptional dual regulator CRP, DNA-binding transcriptional dual regulator IHF, and DNA-binding transcriptional activator TdcA. This pathway does not appear to be essential because inactivation of tdcB [PMID 6327641]. tdcE [PMID 9484901], or tdcD [PMID 9484901] resulted in no discernible phenotype.

Reviews: Reitzer, L. (2005) "Catabolism of Amino Acids and Related Compounds" EcoSal 3.4.7 and [PMID 17954980]
